LuxR family transcriptional regulator, dicarboxylate transport regulator
KEGG ortholog K21901
Symbol: dctR

Functional classification
KEGG Orthology (KO) > Brite Hierarchies > Protein families: genetic information processing > Transcription factors
Transcription factors > Prokaryotic type > Helix-turn-helix > LuxR family

Genes in model organisms
Escherichia coli K-12 MG1655: dctR

Cross-references
COG: COG2197

References
Boogerd FC et al. atp Mutants of Escherichia coli fail to grow on succinate due to a transport deficiency. J Bacteriol 180:5855-9 (1998) PMID:9811641
Tatsuno I et al. Increased adherence to Caco-2 cells caused by disruption of the yhiE and yhiF genes in enterohemorrhagic Escherichia coli O157:H7. Infect Immun 71:2598-606 (2003) doi:10.1128/IAI.71.5.2598-2606.2003
